Pathway: riboflavin biosynthesis
Organism: Clostridium tetani (strain Massachusetts / E88)

Class: Cofactor biosynthesis

Sub-pathway: riboflavin from 2-hydroxy-3-oxobutyl phosphate and 5-amino-6-(D-ribitylamino)uracil
Step 1 of 2: 6,7-dimethyl-8-ribityllumazine synthase, gene ribH (CTC_00674), UniProt Q897Q7, EC 2.5.1.78
  (2S)-2-hydroxy-3-oxobutyl phosphate + 5-amino-6-(D-ribitylamino)uracil = 6,7-dimethyl-8-(1-D-ribityl)lumazine + phosphate + 2 H2O + H(+) [RHEA:26152]
  Function: Catalyzes the formation of 6,7-dimethyl-8-ribityllumazine by condensation of 5-amino-6-(D-ribitylamino)uracil with 3,4-dihydroxy-2-butanone 4-phosphate. This is the penultimate step in the biosynthesis of riboflavin.
  Evidence for the pathway: by sequence model
